# lytE

Organism: Bacillus subtilis 168
Source: DBTBS 4.1

Genes
Genes Synonyms Direction Genome position Function COG ID
lytE cwlF + 1018998..1020002 COG0791M

Operon evidence: transcriptional fusion; Northern blotting (1.1 kb transcript)
Reference: Ishikawa S, et al. (1998), Genbank Y14082

Promoters

Binding factor Regulation Location Absolute position Binding seq.(cis-element) Experimental evidence
SigH Promoter -35:+9 1018951..1018994 AAAAAAAGAGATACATATATATAGAGTTAACATTTGGGGAGGAA Ishikawa S, et al. (1998): PE
SigA Promoter 50:+10 1018886..1018945 ACATGAAGTCAAGACTATTTCTGATGGGAATCTATCCTTATAATAGAAATCAATAAGATT Ishikawa S, et al. (1998): PE
Spo0A Negative ND ND ND Molle V, et al. (2003): GS CH
YycF Positive -57:-34 1018879..1018900 ATTTGTCACATGAAGTCAAGAC Bisicchia P, et al. (2007): AR RG GS HM

Terminator

Terminator sequence Absolute position Position from stop codon Free energy [kcal/mol] Downstream of
GAAAACCCGTTCATTGGAACGGGTTTTTTTCATTAGAC
     >>>>>>>    <<<<<<<
1020016..1020033
14..31
-13.3
lytE
